# References for The Pore-forming Gasdermin (Gasdermin) Family (TC 1.C.123)

Burdette, B.E., A.N. Esparza, H. Zhu, and S. Wang. (2021). Gasdermin D in pyroptosis. Acta Pharm Sin B 11: 2768-2782.
Chatterjee, S., T. Gupta, G. Kaur, and K. Chattopadhyay. (2024). Pyroptotic executioner pore-forming protein gasdermin D forms oligomeric assembly and exhibits amyloid-like attributes that could contribute for its pore-forming function. Biochem. J. 481: 1679-1705.
Chen, K., M. Li, Y. Tang, and Z. Lu. (2024). Mitochondrial reactive oxygen species initiate gasdermin D-mediated pyroptosis and contribute to paraquat-induced nephrotoxicity. Chem Biol Interact 390: 110873.
Collin, R.W., E. Kalay, J. Oostrik, R. Caylan, B. Wollnik, S. Arslan, A.I. den Hollander, Y. Birinci, P. Lichtner, T.M. Strom, B. Toraman, L.H. Hoefsloot, C.W. Cremers, H.G. Brunner, F.P. Cremers, A. Karaguzel, and H. Kremer. (2007). Involvement of DFNB59 mutations in autosomal recessive nonsyndromic hearing impairment. Hum Mutat 28: 718-723.
Daskalov, A. and N. Louise Glass. (2021). Gasdermin and gasdermin-like pore-forming proteins in invertebrates, fungi and bacteria. J. Mol. Biol. 167273. [Epub: Ahead of Print]
Delmaghani, S., F.J. del Castillo, V. Michel, M. Leibovici, A. Aghaie, U. Ron, L. Van Laer, N. Ben-Tal, G. Van Camp, D. Weil, F. Langa, M. Lathrop, P. Avan, and C. Petit. (2006). Mutations in the gene encoding pejvakin, a newly identified protein of the afferent auditory pathway, cause DFNB59 auditory neuropathy. Nat. Genet. 38: 770-778.
Deng, W., Y. Bai, F. Deng, Y. Pan, S. Mei, Z. Zheng, R. Min, Z. Wu, W. Li, R. Miao, Z. Zhang, T.S. Kupper, J. Lieberman, and X. Liu. (2022). Streptococcal pyrogenic exotoxin B cleaves GSDMA and triggers pyroptosis. Nature 602: 496-502.
Ding, J., K. Wang, W. Liu, Y. She, Q. Sun, J. Shi, H. Sun, D.C. Wang, and F. Shao. (2016). Pore-forming activity and structural autoinhibition of the gasdermin family. Nature 535: 111-116.
Du, G., L.B. Healy, L. David, C. Walker, P. Fontana, Y. Dong, P. Devant, R. Puthenveetil, S.B. Ficarro, A. Banerjee, J.C. Kagan, J. Lieberman, and H. Wu. (2023). ROS-dependent palmitoylation is an obligate licensing modification for GSDMD pore formation. bioRxiv.
Greenwood, C.S., M.A. Wynosky-Dolfi, A.M. Beal, and L.M. Booty. (2023). Gasdermins assemble; recent developments in bacteriology and pharmacology. Front Immunol 14: 1173519.
Hergueta-Redondo, M., D. Sarrió, &.#.1.9.3.;. Molina-Crespo, D. Megias, A. Mota, A. Rojo-Sebastian, P. García-Sanz, S. Morales, S. Abril, A. Cano, H. Peinado, and G. Moreno-Bueno. (2014). Gasdermin-B promotes invasion and metastasis in breast cancer cells. PLoS One 9: e90099.
Hu, Y., B. Wang, S. Li, and S. Yang. (2021). Pyroptosis, and its Role in Central Nervous System Disease. J. Mol. Biol. 167379. [Epub: Ahead of Print]
Imre, G. (2024). Pyroptosis in health and disease. Am. J. Physiol. Cell Physiol. [Epub: Ahead of Print]
Johnson, A.G., T. Wein, M.L. Mayer, B. Duncan-Lowey, E. Yirmiya, Y. Oppenheimer-Shaanan, G. Amitai, R. Sorek, and P.J. Kranzusch. (2022). Bacterial gasdermins reveal an ancient mechanism of cell death. Science 375: 221-225.
Kayagaki, N., I.B. Stowe, B.L. Lee, K. O''Rourke, K. Anderson, S. Warming, T. Cuellar, B. Haley, M. Roose-Girma, Q.T. Phung, P.S. Liu, J.R. Lill, H. Li, J. Wu, S. Kummerfeld, J. Zhang, W.P. Lee, S.J. Snipas, G.S. Salvesen, L.X. Morris, L. Fitzgerald, Y. Zhang, E.M. Bertram, C.C. Goodnow, and V.M. Dixit. (2015). Caspase-11 cleaves gasdermin D for non-canonical inflammasome signalling. Nature 526: 666-671.
Kim, M.S., X. Chang, K. Yamashita, J.K. Nagpal, J.H. Baek, G. Wu, B. Trink, E.A. Ratovitski, M. Mori, and D. Sidransky. (2008). Aberrant promoter methylation and tumor suppressive activity of the DFNA5 gene in colorectal carcinoma. Oncogene 27: 3624-3634.
Korn, V. and K. Pluhackova. (2022). Not sorcery after all: Roles of multiple charged residues in membrane insertion of gasdermin-A3. Front Cell Dev Biol 10: 958957.
Lin, H.Y., P.H. Lin, S.H. Wu, and L.T. Yang. (2015). Inducible expression of gasdermin A3 in the epidermis causes epidermal hyperplasia and skin inflammation. Exp Dermatol 24: 897-899.
Loomis, W.P. and T. Bergsbaken. (2023). Monitoring Calcium Fluxes and Lysosome Exocytosis During Pyroptosis. Methods Mol Biol 2641: 171-178.
Mari, S.A., K. Pluhackova, J. Pipercevic, M. Leipner, S. Hiller, A. Engel, and D.J. Müller. (2022). Gasdermin-A3 pore formation propagates along variable pathways. Nat Commun 13: 2609.
Masuda, Y., M. Futamura, H. Kamino, Y. Nakamura, N. Kitamura, S. Ohnishi, Y. Miyamoto, H. Ichikawa, T. Ohta, M. Ohki, T. Kiyono, H. Egami, H. Baba, and H. Arakawa. (2006). The potential role of DFNA5, a hearing impairment gene, in p53-mediated cellular response to DNA damage. J Hum Genet 51: 652-664.
Muendlein, H.I., D. Jetton, W.M. Connolly, K.P. Eidell, Z. Magri, I. Smirnova, and A. Poltorak. (2020). cFLIP protects macrophages from LPS-induced pyroptosis via inhibition of complex II formation. Science 367: 1379-1384.
Mulvihill, E., L. Sborgi, S.A. Mari, M. Pfreundschuh, S. Hiller, and D.J. Müller. (2018). Mechanism of membrane pore formation by human gasdermin-D. EMBO. J. [Epub: Ahead of Print]
Op de Beeck, K., G. Van Camp, S. Thys, N. Cools, I. Callebaut, K. Vrijens, L. Van Nassauw, V.F. Van Tendeloo, J.P. Timmermans, and L. Van Laer. (2011). The DFNA5 gene, responsible for hearing loss and involved in cancer, encodes a novel apoptosis-inducing protein. Eur J Hum Genet 19: 965-973.
Sborgi, L., S. Rühl, E. Mulvihill, J. Pipercevic, R. Heilig, H. Stahlberg, C.J. Farady, D.J. Müller, P. Broz, and S. Hiller. (2016). GSDMD membrane pore formation constitutes the mechanism of pyroptotic cell death. EMBO. J. 35: 1766-1778.
Shi, J., W. Gao, and F. Shao. (2016). Pyroptosis: Gasdermin-Mediated Programmed Necrotic Cell Death. Trends. Biochem. Sci. [Epub: Ahead of Print]
Shi, J., Y. Zhao, K. Wang, X. Shi, Y. Wang, H. Huang, Y. Zhuang, T. Cai, F. Wang, and F. Shao. (2015). Cleavage of GSDMD by inflammatory caspases determines pyroptotic cell death. Nature 526: 660-665.
Shi, S., R. Zheng, L. Luo, B. Xia, Z. Yang, W. Lin, Y. Mei, X. Fan, Z. Huang, W. Huang, B. Ye, and S. Dai. (2025). Novel GSDMD inhibitor GI-Y1 attenuates sepsis-induced myocardial dysfunction by targeting Gasdermin D and inhibiting Gasdermin D-mediated pyroptosis. Eur J Pharmacol 1003: 178006.
Tang, S., C. Yang, S. Li, Y. Ding, D. Zhu, S. Ying, C. Sun, Y. Shi, J. Qiao, and H. Fang. (2022). Genetic and pharmacological targeting of GSDMD ameliorates systemic inflammation in macrophage activation syndrome. J Autoimmun 133: 102929.
Wang, Y., W. Gao, X. Shi, J. Ding, W. Liu, H. He, K. Wang, and F. Shao. (2017). Chemotherapy drugs induce pyroptosis through caspase-3 cleavage of a gasdermin. Nature 547: 99-103.
Wei, C., W. Jiang, R. Wang, H. Zhong, H. He, X. Gao, S. Zhong, F. Yu, Q. Guo, L. Zhang, L.D.J. Schiffelers, B. Zhou, M. Trepel, F.I. Schmidt, M. Luo, and F. Shao. (2024). Brain endothelial GSDMD activation mediates inflammatory BBB breakdown. Nature 629: 893-900.
Xia, S., J. Ruan, and H. Wu. (2019). Monitoring gasdermin pore formation in vitro. Methods Enzymol 625: 95-107.
Xia, S., Z. Zhang, V.G. Magupalli, J.L. Pablo, Y. Dong, S.M. Vora, L. Wang, T.M. Fu, M.P. Jacobson, A. Greka, J. Lieberman, J. Ruan, and H. Wu. (2021). Gasdermin D pore structure reveals preferential release of mature interleukin-1. Nature. [Epub: Ahead of Print]
Xie, W.J., S. Xia, A. Warshel, and H. Wu. (2022). Electrostatic influence on IL-1 transport through the GSDMD pore. Proc. Natl. Acad. Sci. USA 119:.
Yu, Z., Z. Xiao, L. Guan, P. Bao, Y. Yu, Y. Liang, M. Li, Z. Huang, X. Chen, R. Chen, Y. Su, and J. Ge. (2022). Translocation of gasdermin D induced mitochondrial injury and mitophagy mediated quality control in lipopolysaccharide related cardiomyocyte injury. Clin Transl Med 12: e1002.
Zhang, Z., Y. Zhang, S. Xia, Q. Kong, S. Li, X. Liu, C. Junqueira, K.F. Meza-Sosa, T.M.Y. Mok, J. Ansara, S. Sengupta, Y. Yao, H. Wu, and J. Lieberman. (2020). Gasdermin E suppresses tumour growth by activating anti-tumour immunity. Nature 579: 415-420.
Zhou, Z., H. He, K. Wang, X. Shi, Y. Wang, Y. Su, Y. Wang, D. Li, W. Liu, Y. Zhang, L. Shen, W. Han, L. Shen, J. Ding, and F. Shao. (2020). Granzyme A from cytotoxic lymphocytes cleaves GSDMB to trigger pyroptosis in target cells. Science 368:.
Zihlif, M., N.M. Obeidat, N. Zihlif, T. Mahafza, T. Froukh, M.T. Ghanim, H. Beano, F.M. Al-Akhras, and R. Naffa. (2016). Association Between Gasdermin A and Gasdermin B Polymorphisms and Susceptibility to Adult and Childhood Asthma Among Jordanians. Genet Test Mol Biomarkers 20: 143-148.